PP2A-C (protein phosphatase 2 (2A) catalytic subunits)
Signalling relations curated in SPIKE. Organism: Homo sapiens.
family of catalytic subunits of Protein phosphatase 2 (formerly PP2A)

- Family with members: PPP2CA, PPP2CB